ABRAXAS1 (Homo sapiens): relations recorded in PhosphoSitePlus

ABRAXAS1 has its phosphorylation controlled by ATM [PMID 17525340, 18669648, 19276368, 19413330, 19664995, 19690332 and 19 more].